Fatty acid biosynthesis (tridecanoic acid in Acinetobacter baumannii ATCC 19606 = CIP 70.34 = JCM 6841
Subsystem of Curated model of A. baumannii ATCC 19606 (BioModels MODEL2406250008), a genome-scale metabolic model of Acinetobacter baumannii ATCC 19606 = CIP 70.34 = JCM 6841. It holds 1 reaction and 8 genes.

- Propanoyl-[acyl-carrier protein] + 5 Malonyl-[acyl-carrier protein] + 10 NADPH → 10 NADP+ + Tridecanoyl-[acyl-carrier protein] + 5 CO2 + 5 Acyl-carrier protein in the cytoplasm. synthesis of tridecanoyl-[acyl-carrier protein] (EC 1.1.1.100, 1.3.1.9, 2.3.1.41, 2.3.1.180, 4.2.1.-), encoded by PROKKA_03462 and PROKKA_00604 and (PROKKA_03267 or PROKKA_02588 or PROKKA_02772 or PROKKA_00377) and PROKKA_00091 and PROKKA_02657.

Genes: PROKKA_03462, PROKKA_00604, PROKKA_03267, PROKKA_02588, PROKKA_02772, PROKKA_00377, PROKKA_00091, PROKKA_02657